RUNX2 regulates osteoblast differentiation

Organism: Homo sapiens
Source: Reactome R-HSA-8940973

The complex of RUNX2 and CBFB regulates transcription of genes involved in differentiation of osteoblasts.
RUNX2 stimulates transcription of the BGLAP gene, encoding osteocalcin (Ducy and Karsenty 1995, Ducy et al. 1997). Binding of the RUNX2:CBFB complex to the BGLAP gene promoter is increased when RUNX2 is phosphorylated on serine residue S451 (Wee et al. 2002). Osteocalcin, a bone-derived hormone, is one of the most abundant non-collagenous proteins of the bone extracellular matrix (reviewed in Karsenty and Olson 2016). Association of the activated androgen receptor (AR) with RUNX2 prevents binding of RUNX2 to the BGLAP promoter (Baniwal et al. 2009). When YAP1, tyrosine phosphorylated by SRC and/or YES1, binds to RUNX2 at the BGLAP gene promoter, transcription of the BGLAP gene is inhibited (Zaidi et al. 2004). Signaling by SRC is known to inhibit osteoblast differentiation (Marzia et al. 2000).
Simultaneous binding of RUNX2 and SP7 (Osterix, also known as OSX) to adjacent RUNX2 and SP7 binding sites, respectively, in the UCMA promoter, synergistically activates UCMA transcription. UCMA stimulates osteoblast differentiation and formation of mineralized nodules (Lee et al. 2015).
The SCF(SKP2) E3 ubiquitin ligase complex inhibits differentiation of osteoblasts by polyubiquitinating RUNX2 and targeting it for proteasome-mediated degradation (Thacker et al. 2016). This process is inhibited by glucose uptake in osteoblasts (Wei et al. 2015).
References, PMID: 26967290, 26091038, 11038178, 7891679, 14765127, 9182762, 19389811, 25865393, 26778333

Part of: RUNX2 regulates bone development

Steps, following the curated links (steps without a link are placed after those that make their inputs):

Step 1. SRC,YES1 bind YAP1
Inputs: YAP1 [cytosol] + MyrG-p-Y419-SRC,MyrG-p-Y426-YES1 [plasma membrane]
Outputs: MyrG-p-Y419-SRC,MyrG-p-Y426-YES1:YAP1 [plasma membrane]
Based on studies in rat osteosarcoma cell line, activated SRC and YES1 form a complex with YAP1 (Zaidi et al. 2004).
Where:
  MyrG-p-Y419-SRC,MyrG-p-Y426-YES1 = any of MyrG-p-Y419-SRC, MyrG-p-Y426-YES1
  MyrG-p-Y419-SRC: with N-myristoylglycine at 2, O4'-phospho-L-tyrosine at 419
  MyrG-p-Y426-YES1: with O4'-phospho-L-tyrosine at 426, N-myristoylglycine at 2
  MyrG-p-Y419-SRC,MyrG-p-Y426-YES1:YAP1 = complex of YAP1, MyrG-p-Y419-SRC,MyrG-p-Y426-YES1
References, PMID: 14765127
Leads to: step 2

Step 2. SRC,YES1 phosphorylate YAP1
Inputs: MyrG-p-Y419-SRC,MyrG-p-Y426-YES1:YAP1 [plasma membrane] + ATP [cytosol]
Outputs: ADP [cytosol] + p-Y-YAP1 [cytosol] + MyrG-p-Y419-SRC,MyrG-p-Y426-YES1 [plasma membrane]
Catalysed by: MyrG-p-Y419-SRC,MyrG-p-Y426-YES1:YAP1 [plasma membrane], protein tyrosine kinase activity (active unit: MyrG-p-Y419-SRC,MyrG-p-Y426-YES1) (EC 2.7.10.2)
Based on studies in rat, activated SRC and/or YES1 tyrosine kinases phosphorylate YAP1 on an unknown tyrosine residue (Zaidi et al. 2004).
Where:
  p-Y-YAP1: with O4'-phospho-L-tyrosine
References, PMID: 14765127
Leads to: step 3

Step 3. p-Y-YAP1 translocates to the nucleus
Inputs: p-Y-YAP1 [cytosol]
Outputs: p-Y-YAP1 [nucleoplasm]
Based on studies in rat, YAP1, phosphorylated on an unknown tyrosine residue by SRC and/or YES1, translocates to the nucleus. Tyrosine phosphorylated YAP1 shuffles between the nucleus and the cytosol, and phosphorylation by SRC and/or YES1 does not change the ratio of nuclear and cytosolic YAP1 (Zaidi et al. 2004).
References, PMID: 14765127
Leads to: step 4

Step 4. RUNX2 binds tyrosine phosphorylated YAP1
Inputs: RUNX2:CBFB + p-Y-YAP1
Outputs: RUNX2:CBFB:p-Y-YAP1
Location: nucleoplasm
Based on studies in rat, RUNX2, presumably associated with CBFB, binds YAP1, phosphorylated on an unknown tyrosine residue by SRC and/or YES1. The interaction involves the PY motif of RUNX2 (Zaidi et al. 2004).
Where:
  RUNX2:CBFB = complex of RUNX2, CBFB
  RUNX2 = any of RUNX2-P1, RUNX2-P2
  RUNX2:CBFB:p-Y-YAP1 = complex of RUNX2:CBFB, p-Y-YAP1
References, PMID: 14765127
Follows, from another pathway: RUNX2 binds CBFB (in Transcriptional regulation by RUNX2)
Leads to: step 5

Step 5. RUNX2:CBFB:p-Y-YAP1 binds the BGLAP gene promoter
Inputs: RUNX2:CBFB:p-Y-YAP1 + OC (BGLAP) (DNA)
Outputs: RUNX2:CBFB:p-Y-YAP1:BGLAP gene
Location: nucleoplasm
Based on studies in rat, the complex of RUNX2, presumably associated with CBFB, and tyrosine phosphorylated YAP1 binds to the promoter of the BGLAP (osteocalcin) gene (Zaidi et al. 2004). RUNX2 binding sites are conserved in the human BGLAP gene promoter.
Where:
  RUNX2:CBFB:p-Y-YAP1:BGLAP gene = complex of RUNX2:CBFB:p-Y-YAP1, OC (BGLAP) (DNA)
References, PMID: 14765127
Leads to: step 19

Step 6. Activated ERKs phosphorylate RUNX2
Inputs: RUNX2:CBFB + 2 ATP
Outputs: p-2S-RUNX2:CBFB + 2 ADP
Location: nucleoplasm
Catalysed by: p-T,Y MAPK dimers, protein serine/threonine kinase activity (EC 2.7.11.-)
RUNX2 is phosphorylated by activated ERKs (MAPK3 and MAPK1) on at least two conserved serine residues. ERK-mediated phosphorylation is not known to affect binding of RUNX2 to CBFB and is therefore shown to happen in the context of the RUNX2:CBFB complex. RUNX2 phosphorylated by ERKs shows enhanced binding to RUNX2 response elements in the osteocalcin (BGLAP) gene promoter, resulting in increased BGLAP gene transcription (Ge et al. 2009).
ERK-mediated phosphorylation of RUNX2 in response to FGF2 signaling is thought to promote RUNX2 isomerization by PIN1 prolyl isomerase, which facilitates EP300 (p300) mediated acetylation and stabilization of RUNX2 (Yoon et al. 2014).
Where:
  p-2S-RUNX2:CBFB = complex of p-2S-RUNX2, CBFB
  p-2S-RUNX2 = any of p-S294,S312-RUNX2-P1, p-S280,S298-RUNX2-P2
  p-S294,S312-RUNX2-P1: with O-phospho-L-serine at 294, O-phospho-L-serine at 312
  p-S280,S298-RUNX2-P2: with O-phospho-L-serine at 280, O-phospho-L-serine at 298
  p-T,Y MAPK dimers = any of phospho-ERK-1 dimer, p-Y185,Y187 MAPK1 dimer
  phospho-ERK-1 dimer = complex of 2 p-T202,Y204-MAPK3
  p-T202,Y204-MAPK3: with O-phospho-L-threonine at 202, O4'-phospho-L-tyrosine at 204
  p-Y185,Y187 MAPK1 dimer = complex of 2 p-T185,Y187-MAPK1
  p-T185,Y187-MAPK1: with O-phospho-L-threonine at 185, O4'-phospho-L-tyrosine at 187
References, PMID: 19801668, 24509851
Follows, from another pathway: Phosphorylated MAPKs translocate into the nucleus (in RAF/MAP kinase cascade); RUNX2 binds CBFB (in Transcriptional regulation by RUNX2)
Leads to: step 7

Step 7. RUNX2:CBFB binds BGLAP gene promoter
Inputs: RUNX2:CBFB,p-S451-RUNX2:CBFB,(p-2S-RUNX2:CBFB) + OC (BGLAP) (DNA)
Outputs: RUNX2:CBFB,p-S451-RUNX2:CBFB,(p-2S-RUNX2:CBFB):BGLAP gene
Location: nucleoplasm
RUNX2 binds the OSE2 element in the promoter of the BGLAP (osteocalcin, OC) gene (Ducy and Karsenty 1995, Ducy et al. 1997). The affinity of the RUNX2:CBFB complex for the BGLAP gene promoter is increased when RUNX2 is phosphorylated on serine residue S451 (Wee et al. 2002), or on serine residues S294 and S312, which correspond to mouse Runx2-P1 residues S472, S301 and S319 (Ge et al. 2009). Formation of the complex between the activated androgen receptor (AR) and RUNX2 prevents RUNX2 from binding the BGLAP promoter (Baniwal et al. 2009). Twist proteins and Schnurri-3 also interact with RUNX2 to decrease BGLAP expression (Bialek et al. 2004, Jones et al. 2006). In contrast, RUNX2 and SATB2 interact to enhance the expression of osteoblast-specific genes (Dobreva et al. 2006).
Where:
  RUNX2:CBFB,p-S451-RUNX2:CBFB,(p-2S-RUNX2:CBFB) = any of RUNX2:CBFB, p-S451-RUNX2:CBFB, p-2S-RUNX2:CBFB
  p-S451-RUNX2:CBFB = complex of p-S451-RUNX2, CBFB
  p-S451-RUNX2 = any of p-S465-RUNX2-P1, p-S451-RUNX2-P2
  p-S465-RUNX2-P1: with O-phospho-L-serine at 465
  p-S451-RUNX2-P2: with O-phospho-L-serine at 451
  RUNX2:CBFB,p-S451-RUNX2:CBFB,(p-2S-RUNX2:CBFB):BGLAP gene = complex of RUNX2:CBFB,p-S451-RUNX2:CBFB,(p-2S-RUNX2:CBFB), OC (BGLAP) (DNA)
References, PMID: 15030764, 7891679, 9182762, 16751105, 16728642, 19801668, 19389811, 12231506
Follows, from another pathway: RUNX2 binds CBFB (in Transcriptional regulation by RUNX2); CDK4 phosphorylates RUNX2 (in Transcriptional regulation by RUNX2)
Leads to: step 19

Step 8. RUNX2 binds RB1
Inputs: RUNX2 + RB1
Outputs: RUNX2:RB1
Location: nucleoplasm
RUNX2 forms a complex with the tumor suppressor RB1. The C-terminus and B-pocket of RB1 are needed for the interaction (Thomas et al. 2001).
Where:
  RUNX2:RB1 = complex of RUNX2, RB1
References, PMID: 11545733
Follows, from another pathway: RUNX2 translocates to the nucleus (in Regulation of RUNX2 expression and activity)
Leads to: step 9, step 10

Step 9. RUNX2 and RB1 bind the BGLAP gene promoter
Inputs: RUNX2:RB1 + OC (BGLAP) (DNA)
Outputs: RUNX2:RB1:BGLAP gene
Location: nucleoplasm
The complex of RUNX2 and RB1 binds the promoter of the BGLAP gene, encoding osteocalcin (Thomas et al. 2001, Calo et al. 2010).
Where:
  RUNX2:RB1:BGLAP gene = complex of RUNX2:RB1, OC (BGLAP) (DNA)
References, PMID: 11545733, 20686481
Leads to: step 19

Step 10. RUNX2 and RB1 bind the COL1A1 gene promoter
Inputs: RUNX2:RB1 + COL1A1 gene
Outputs: RUNX2:RB1:COL1A1 gene
Location: nucleoplasm
Based on studies in mice, the complex of RUNX2 and RB1 binds to RUNX2-binding elements in the promoter of the COL1A1 gene encoding Collagen alpha-1(I) chain (Kern et al. 2001, Calo et al. 2010). RUNX2 binding sites are conserved in the human COL1A1 gene promoter.
Where:
  RUNX2:RB1:COL1A1 gene = complex of RUNX2:RB1, COL1A1 gene
References, PMID: 20686481, 11106645
Leads to: step 11

Step 11. COL1A1 gene expression is stimulated by RUNX2 and RB1
Inputs: COL1A1 gene [nucleoplasm]
Outputs: COL1A1 [extracellular region]
Activated by: RUNX2:RB1:COL1A1 gene [nucleoplasm] (active unit: RUNX2:RB1)
Based on mouse studies, binding of the RUNX2:RB1 complex to RUNX2-response elements in the promoter of the COL1A1 gene, encoding Collagen alpha-1(I) chain, stimulates COL1A1 transcription (Kern et al. 2001, Cola et al. 2010).
References, PMID: 20686481, 11106645

Step 12. WWTR1 (TAZ) binds RUNX2
Inputs: RUNX2 + WWTR1
Outputs: RUNX2:WWTR1(TAZ)
Location: nucleoplasm
In the nucleus the WWTR1 (TAZ) transcriptional coactivator can bind the RUNX2 transcription factor to form a complex. This interaction has not been experimentally characterized in human cells but is inferred from properties of the homologous mouse proteins. The stoichiometry of this complex is unknown (Cui et al. 2003).
Formation of the RUNX2:WWTR1 complex is implicated in promotion of luminal breast cancer progression through regulation of E-cadherin (CDH1) and cross-talk with ERBB2 (HER2) signaling (Brusgard et al. 2015).
Where:
  RUNX2:WWTR1(TAZ) = complex of RUNX2, WWTR1
References, PMID: 16099986, 12529404, 26320173
Follows, from another pathway: RUNX2 translocates to the nucleus (in Regulation of RUNX2 expression and activity)
Leads to: step 13

Step 13. The complex of RUNX2 and WWTR1 (TAZ) binds the BGLAP gene promoter
Inputs: RUNX2:WWTR1(TAZ) + OC (BGLAP) (DNA)
Outputs: RUNX2:WWTR1:BGLAP gene
Location: nucleoplasm
Activated by: p-Y226,Y393-ABL1
Based on studies in mouse cells, the complex of RUNX2 and WWTR1 (TAZ) binds to the promoter of the BGLAP gene, encoding osteocalcin (Hong et al. 2005). Catalytically active protein tyrosine kinase ABL1 promotes association of RUNX2 and WWTR1 and transcription of the BGLAP gene (Matsumoto et al. 2016). RUNX2 binding sites are conserved in the human BGLAP gene promoter.
Where:
  RUNX2:WWTR1:BGLAP gene = complex of RUNX2:WWTR1(TAZ), OC (BGLAP) (DNA)
  p-Y226,Y393-ABL1: with O4'-phospho-L-tyrosine at 226, O4'-phospho-L-tyrosine at 393
References, PMID: 16099986, 27797343
Leads to: step 19

Step 14. RUNX2 binds MAF
Inputs: RUNX2 + MAF
Outputs: RUNX2:MAF
Location: nucleoplasm
Based on studies in mice, RUNX2 forms a complex with the transcription factor MAF. It is unknown whether MAF participates in this complex as a homodimer or a monomer. It is also unknown whether RUNX2 is bound to CBFB when in complex with MAF (Nishikawa et al. 2010).
Where:
  RUNX2:MAF = complex of RUNX2, MAF
References, PMID: 20877012
Follows, from another pathway: RUNX2 translocates to the nucleus (in Regulation of RUNX2 expression and activity)
Leads to: step 15

Step 15. RUNX2:MAF complex binds the BGLAP gene promoter
Inputs: RUNX2:MAF + OC (BGLAP) (DNA)
Outputs: RUNX2:MAF:BGLAP gene
Location: nucleoplasm
Inhibitors (-): RUNX2:AR:androgen (active unit: AR:androgens)
RUNX2 binds the OSE2 element in the promoter of the BGLAP (osteocalcin, OC) gene. Formation of the complex between the activated androgen receptor (AR) and RUNX2 prevents RUNX2 from binding the BGLAP gene promoter (Baniwal et al. 2009). Based on studies in mice, RUNX2 binds to the BGLAP promoter in complex with the MAF transcription factor, and RUNX2 and MAF act synergistically to induce BGLAP transcription (Nishikawa et al. 2010). RUNX2 binding sites are conserved in the human BGLAP gene promoter.
Where:
  RUNX2:MAF:BGLAP gene = complex of RUNX2:MAF, OC (BGLAP) (DNA)
  RUNX2:AR:androgen = complex of RUNX2, AR:androgens
  AR:androgens = complex of AR, Androgen
  Androgen = any of DHTEST, TEST, androst-4-en-3,17-dione, 6-Dehydrotestosterone
  DHTEST = 17beta-hydroxy-5alpha-androstan-3-one
  TEST = testosterone
  androst-4-en-3,17-dione = androst-4-ene-3,17-dione
References, PMID: 20877012, 19389811
Leads to: step 19

Step 16. RUNX2 and SP7 bind the UCMA gene promoter
Inputs: SP7 + UCMA gene + RUNX2:CBFB
Outputs: RUNX2:CBFB:SP7:UCMA gene
Location: nucleoplasm
Based on mouse studies, RUNX2, presumably associated with CBFB, and SP7 (also known as Osterix or OSX), bind to adjacent RUNX2 and OSX binding sites, respectively, in the promoter of the UCMA gene. RUNX2 and OSX binding sites in the UCMA promoter are evolutionarily conserved. It is not clear whether RUNX2 and SP7 directly physically interact (Lee et al. 2015).
Where:
  RUNX2:CBFB:SP7:UCMA gene = complex of SP7, UCMA gene, RUNX2:CBFB
References, PMID: 25865393
Follows, from another pathway: RUNX2 binds CBFB (in Transcriptional regulation by RUNX2)
Leads to: step 17

Step 17. UCMA gene expression is stimulated by RUNX2 and SP7
Inputs: UCMA gene [nucleoplasm]
Outputs: UCMA [extracellular region]
Activated by: RUNX2:CBFB:SP7:UCMA gene [nucleoplasm] (active unit: RUNX2:CBFB, SP7)
While RUNX2 and SP7 (OSX), based on mouse studies, can stimulate the UCMA gene expression independently of each other, simultaneous binding of RUNX2 and SP7 to adjacent RUNX2 and SP7 binding sites, respectively, in the UCMA promoter, synergistically activates UCMA transcription. UCMA stimulates osteoblast differentiation and formation of mineralized nodules (Lee et al. 2015).
References, PMID: 25865393

Step 18. RUNX2 binds ZNF521 and HDAC3
Inputs: RUNX2 + ZNF521 + HDAC3
Outputs: RUNX2:ZNF521:HDAC3
Location: nucleoplasm
Based on studies in mice, RUNX2 forms a complex with ZNF521 (ZNP521) and a histone deacetylase HDAC3. Binding to ZNF521 does not inhibit RUNX2 binding to target genes, such as the BGLAP (Osteocalcin) gene promoter, but inhibits RUNX2-mediated activation of these genes. HDAC3 is needed for ZNF521 to inhibit RUNX2-mediated transcription from the BGLAP promoter. Action of ZNF521 antagonizes RUNX2 during mesenchymal commitment to the osteoblast lineage and during osteoblast maturation (Hesse et al. 2010).
Where:
  RUNX2:ZNF521:HDAC3 = complex of RUNX2, ZNF521, HDAC3
References, PMID: 21173110
Follows, from another pathway: RUNX2 translocates to the nucleus (in Regulation of RUNX2 expression and activity)
Leads to: step 19

Step 19. BGLAP gene expression is stimulated by RUNX2, WWTR1 and RB1 and inhibited by AR, YAP1 and ZNF521
Inputs: OC (BGLAP) (DNA) [nucleoplasm]
Outputs: BGLAP(24-100) [endoplasmic reticulum lumen]
Activated by: RUNX2:MAF:BGLAP gene [nucleoplasm] (active unit: RUNX2:MAF) | RUNX2:CBFB,p-S451-RUNX2:CBFB,(p-2S-RUNX2:CBFB):BGLAP gene [nucleoplasm] (active unit: RUNX2:CBFB,p-S451-RUNX2:CBFB,(p-2S-RUNX2:CBFB)) | RUNX2:WWTR1:BGLAP gene [nucleoplasm] (active unit: RUNX2:WWTR1(TAZ)) | RUNX2:RB1:BGLAP gene [nucleoplasm] (active unit: RUNX2:RB1)
Inhibitors (-): RUNX2:ZNF521:HDAC3 [nucleoplasm] (active unit: ZNF521, HDAC3) | RUNX2:CBFB:p-Y-YAP1:BGLAP gene [nucleoplasm] (active unit: p-Y-YAP1)
Binding of RUNX2 to the OSE2 element in the promoter of the BGLAP (osteocalcin, OC) gene stimulates BGLAP transcription (Ducy and Karsenty 1995, Ducy et al. 1997). When RUNX2 binds the OSE2 element in complex with the MAF transcription factor, BGLAP transcription is enhanced (Nishikawa et al. 2010). BGLAP gene transcription is also directly stimulated by the complex of RUNX2 and WWTR1 (TAZ) (Hong et al. 2005), as well as the complex of RUNX2 and RB1 (Thomas et al. 2001). Phosphorylation of RUNX2, in the context of the RUNX2:CBFB complex, increases its association with the BGLAP promoter and enhances BGLAP transcription (Wee et al. 2002, Ge et al. 2009). Osteocalcin, a bone-derived hormone, is one of the most abundant non-collagenous proteins of the bone extracellular matrix (reviewed in Karsenty and Olson 2016).
Association of the activated androgen receptor (AR) with RUNX2 prevents binding of RUNX2 to the BGLAP promoter (Baniwal et al. 2009). Based on studies in rat, when YAP1, phosphorylated on an unknown tyrosine residue by SRC and/or YES1, is present in the complex with RUNX2 at the BGLAP gene promoter, transcription of the BGLAP gene is inhibited (Zaidi et al. 2004). Signaling by SRC is known to inhibit osteoblast differentiation (Marzia et al. 2000). Based on studies in mice, binding to ZNF521 (ZNP521) inhibits RUNX2-mediated activation of target promoters, such as BGLAP. HDAC3 is needed for ZNF521 to inhibit RUNX2-mediated transcription from the BGLAP promoter. Action of ZNF521 antagonizes RUNX2 during mesenchymal commitment to the osteoblast lineage and during osteoblast maturation (Hesse et al. 2010).
References, PMID: 11545733, 26967290, 16099986, 11038178, 7891679, 14765127, 20877012, 9182762, 19801668, 19389811, 21173110, 12231506

Step 20. RUNX2 binds HEY1,HEY2,HES1
Inputs: RUNX2 + HEY1,HEY2,HES1
Outputs: RUNX2:HEY1,HEY2,HES1
Location: nucleoplasm
Based on studies in mice, RUNX2 forms a complex with HEY2 (HRT2), a product of the NOTCH1 target gene. Binding to HEY2 inhibits RUNX2-mediated transcriptional activation of the BGLAP (Osteocalcin) gene (Garg et al. 2005). Other NOTCH1 targets, HEY1 and HES1, can also bind to RUNX2 and inhibit RUNX2 transcriptional activity (Hilton et al. 2008). NOTCH1 mutations cause severe aortic valve calcification in humans, which may be due to impaired repression of RUNX2-mediated transcription (Garg et al. 2005). NOTCH-mediated inhibition of RUNX2 transcriptional activity is also implicated in the maintenance of mesenchymal progenitors in the bone marrow by suppression of osteoblast differentiation (Hilton et al. 2008).
NOTCH1 may also inhibit RUNX2-mediated activation of target promoters by formation of a complex between RUNX2 and NOTCH1 intracellular domain (NICD1) (Engin et al. 2008).
Where:
  HEY1,HEY2,HES1 = any of HEY2, HEY1, HES1
  RUNX2:HEY1,HEY2,HES1 = complex of RUNX2, HEY1,HEY2,HES1
References, PMID: 16025100
Follows, from another pathway: NOTCH1 stimulates HEY transcription (in NOTCH1 Intracellular Domain Regulates Transcription); RUNX2 translocates to the nucleus (in Regulation of RUNX2 expression and activity)

Step 21. RUNX2 binds GLI3R
Inputs: RUNX2 + GLI3(1-?)
Outputs: RUNX2:GLI3R
Location: nucleoplasm
Based on studies in mice, GLI3R, a repressive form of GLI3 generated in the Hedgehog "off" state, binds to RUNX2 and inhibits binding of RUNX2 to DNA. Cells haploinsufficient for PTCH1 generate less GLI3R, which is associated with increased RUNX2 activity and accelerated osteoblast differentiation (Ohba et al. 2008).
Where:
  RUNX2:GLI3R = complex of RUNX2, GLI3(1-?)
References, PMID: 18477452
Follows, from another pathway: GLI3R translocates to the nucleus (in Hedgehog 'off' state); RUNX2 translocates to the nucleus (in Regulation of RUNX2 expression and activity)

Step 22. Activated AR binds RUNX2
Inputs: RUNX2 + AR:androgens
Outputs: RUNX2:AR:androgen
Location: nucleoplasm
Androgen receptor (AR), activated by binding to androgens, forms a complex with RUNX2 (presumably associated with CBFB) in the nucleus. AR inhibits transcriptional activity of RUNX2, which may underlie AR-mediated attenuation of bone turnover. RUNX2 may play a tumor suppressor role in prostate cancer (Baniwal et al. 2009).
The complex of RUNX2 and AR is implicated in stimulation of the PSA gene transcription in response to TGF-beta signaling, but further experimental validation is needed (van der Deen et al. 2010).
References, PMID: 20082326, 19389811
Follows, from another pathway: RUNX2 translocates to the nucleus (in Regulation of RUNX2 expression and activity)

Step 23. RUNX2 binds HDAC6
Inputs: RUNX2 + HDAC6
Outputs: RUNX2:HDAC6
Location: nucleoplasm
Based on studies in rat osteoblast, RUNX2 forms a complex with the histone deacetylase HDAC6 (Westendorf et al. 2002).
Where:
  RUNX2:HDAC6 = complex of RUNX2, HDAC6
References, PMID: 12391164
Follows, from another pathway: RUNX2 translocates to the nucleus (in Regulation of RUNX2 expression and activity)
Leads on, in another pathway, to: RUNX2 binds CDKN1A gene promoter (in Transcriptional regulation by RUNX2)

Step 24. RUNX2 binds to SATB2
Inputs: RUNX2 + SATB2
Outputs: RUNX2:SATB2
Location: nucleoplasm
Based on studies in mice, RUNX2 forms a complex with the transcription factor SATB2. SATB2 may promote transcription of RUNX2 targets, including osteocalcin (BGLAP) (Dobreva et al. 2006).
Where:
  RUNX2:SATB2 = complex of RUNX2, SATB2
References, PMID: 16751105
Follows, from another pathway: RUNX2 translocates to the nucleus (in Regulation of RUNX2 expression and activity)

Genes (24): ABL1, AR, BGLAP, CBFB, COL1A1, GLI3, HDAC3, HDAC6, HES1, HEY1, HEY2, MAF, MAPK1, MAPK3, RB1, RUNX2, SATB2, SP7, SRC, UCMA, WWTR1, YAP1, YES1, ZNF521